Effect of high salt on innate immunity
Maternal elevated salt consumption and the development of autism spectrum disorder in the offspring. Kazi Farhana Afroz, et al. J Neuroinflammation. 2019;16:265. PMC6911292, F1

Effect of high salt on innate immunity. A high salt condition increases pro-inflammatory macrophages (M1) and activates inflammasomes that lead to the production of interleukin (IL)-1β. It also activates the MAPK pathway and increases the production of several chemokines and cytokines. High salt can also reduce the activity of alternative (cell repairing), non-inflammatory macrophages M2 (which produce regulatory cytokines such as IL-10) by dysregulating their AKT/mTOR signaling pathway
